Organism: Mammalia
Source: CORUM 5.0

Subunits:
- Cul3
- Klhl41
- Rbx1

Complex: Ubiquitin E3 ligase (Cul3, Klhl41, Rbx1)